Pathway figure: Synthesis, metabolic pathways and function of acetyl-CoA
Paper: Metabolic Intermediates in Tumorigenesis and Progression. Yuchen He, et al. Int J Biol Sci. 2019;15(6):1187-1199. PMC6567815, Figure 3
Automatic matches of the figure's words to Homo sapiens gene names (unchecked): SIRT1, ACSS2, FAS, ACLY, PC, GAPDH, GAPDHS, SIRT3, ACSS1

Caption: Synthesis, metabolic pathways and function of acetyl-CoA. Acetyl-CoA is predominantly generated in the mitochondrial matrix through glycolysis, fatty acid oxidation and catabolism of branched-chain amino acids (BCAAs), such as valine, leucine and isoleucine. Acetyl-CoA can then be transported from the mitochondria using the “citrate-malate-pyruvate shuttle” to create oxaloacetate and cytoplasm acetyl-CoA. Acetyl-CoA can be generated from the reductive carboxylation of glutamine. In addition, acetate can be used to produce cytoplasmic acetyl-CoA catalysed by acyl-CoA synthetase short-chain family member 2 (ACSS2) in an ATP-dependent manner. Synthesized acetyl-CoA is widely used as a precursor for the biosynthesis of numerous metabolites, such as fatty acids, steroids and some specific amino acids, which include glutamate, proline, and arginine. Reducing the conversion of mitochondrial-derived citrate to acetyl-CoA downregulates lipogenesis. This process also decreases cell proliferation, which is stimulated by cytokines and regulated by the PI3K/Akt signalling pathway. Citrate-derived acetyl-CoA functions as an acetyl donor for protein acetylation. In the cytoplasm, acetylation can activate the function of proteins, resulting in a series of biological activities. In the nucleus, the acetylation of the histone tail neutralizes the charge of the histone, weakens the interaction between histones and DNA, and relaxes the chromatin structure, thus facilitating transcription.
